Compound: Violaxanthin
KEGG compound C08614
Also called: all-trans-Violaxanthin

Properties
  Formula: C40H56O4
  Exact mass: 600.4179
  Mol weight: 600.87

Reactions
  Antheraxanthin + 2 Reduced ferredoxin + 2 H+ + Oxygen <=> Violaxanthin + 2 Oxidized ferredoxin + H2O (R06947, EC 1.14.15.21)
  Violaxanthin <=> Neoxanthin (R06948, EC 5.3.99.9)
  Violaxanthin <=> 9-cis-Violaxanthin (R06950)
  Violaxanthin + Ascorbate <=> Antheraxanthin + Dehydroascorbate + H2O (R07178, EC 1.23.5.1)
  Violaxanthin <=> Capsorubin (R07320, EC 5.3.99.8)
  Violaxanthin + 2 Ascorbate <=> Zeaxanthin + 2 Dehydroascorbate + 2 H2O (R10055, EC 1.23.5.1)
  Zeaxanthin + 4 Reduced ferredoxin + 4 H+ + 2 Oxygen <=> Violaxanthin + 4 Oxidized ferredoxin + 2 H2O (R10070, EC 1.14.15.21)

Pathways
  Carotenoid biosynthesis (map00906)
  Metabolic pathways (map01100)
  Biosynthesis of secondary metabolites (map01110)

Modules
  Xanthophyll cycle (M01046)

Classification
  Lipids > PR  Prenol lipids > PR01 Isoprenoids > PR0107 C40 isoprenoids (tetraterpenes)
  Phytochemical compounds > Terpenoids > Carotenoids and apocarotenoids > Carotenoids
  Secondary metabolites in pathway maps [br08011.html] > Biosynthetic pathways and modules of secondary metabolites

Cross-references
  CAS: 126-29-4
  PubChem: 10807
  LIPIDMAPS: LMPR01070282
  KNApSAcK: C00003787
  PDB-CCD: XAT[PDBj]
  NIKKAJI: J8.626F
